Gluconeogenesis in Burkholderia pseudomallei (strain 1106a)

Class: Carbohydrate biosynthesis

Member: Fructose-1,6-bisphosphatase class 1, gene fbp (BURPS1106A_2987), UniProt A3NY10, EC 3.1.3.11
  beta-D-fructose 1,6-bisphosphate + H2O = beta-D-fructose 6-phosphate + phosphate [RHEA:11064]
  Cofactors: Mg(2+)
  Location: Cytoplasm
  Evidence for the pathway: by sequence model
Member: Glucose-6-phosphate isomerase, gene pgi (BURPS1106A_2347), UniProt A3NW90, EC 5.3.1.9
  alpha-D-glucose 6-phosphate = beta-D-fructose 6-phosphate [RHEA:11816]
  Location: Cytoplasm
  Evidence for the pathway: by sequence model
